Reaction: H+ + NADPH + Phenylglyoxal <-> Unknown + NADP+ (SABIO-RK)

Bos taurus: prostaglandin-F synthase (EC 1.1.1.188), AKR1C3 (P52897). Source: Enzymatic formation of prostaglandin F2 alpha from prostaglandin H2 and D2. Purification and properties of prostaglandin F synthetase from bovine lung (PMID 3858278).
  NADPH + Phenylglyoxal => NADP+ + Unknown; tissue lung; pH 6.5, 37 °C; concentration(Phenylglyoxal) 0 to 0.001 M, concentration(NADP+) 8e-05 M, Km(Phenylglyoxal) 8e-05 M
Canis familiaris: trans-1,2-dihydrobenzene-1,2-diol dehydrogenase (EC 1.3.1.20), DHDH (Q9TV68). Source: Purification and characterization of dimeric dihydrodiol dehydrogenase from dog liver (PMID 7852295).
  H+ + Phenylglyoxal + NADPH => NADP+ + Unknown; tissue liver; rate law Michaelis-Menten; pH 7.5, 25 °C; Vmax/Km(Phenylglyoxal) 0.095 l g^-1 s^-1, concentration(NADPH) 0.0001 M, Vmax 7.733e-05 mol s^-1 g^-1, Km(Phenylglyoxal) 0.00081 M
Homo sapiens: With NAD(+) or NADP(+) as acceptor (EC 1.1.1), AKR7A2 (O43488). Source: Cloning and expression of succinic semialdehyde reductase from human brain. Identity with aflatoxin B1 aldehyde reductase (PMID 10518801).
  NADPH + Phenylglyoxal + H+ => Unknown + NADP+; tissue brain; recombinant; pH 7; kcat/Km(Phenylglyoxal) 1400 M^-1 s^-1, concentration(NADPH) 5e-05 M, kcat 1.8 s^-1, Km(Phenylglyoxal) 0.0013 M
Homo sapiens: carbonyl reductase (NADPH) (EC 1.1.1.184), CBR1 (P16152). Source: Purification and properties of an NADPH-dependent carbonyl reductase from human brain. Relationship to prostaglandin 9-ketoreductase and xenobiotic ketone reductase (PMID 7005231).
  H+ + Phenylglyoxal + NADPH => NADP+ + Unknown; tissue brain; rate law Michaelis-Menten; pH 6.5, 25 °C; concentration(NADPH) 8e-05 M, Km(Phenylglyoxal) 0.005 M
  Phenylglyoxal + H+ + NADPH => NADP+ + Unknown; tissue brain; rate law Michaelis-Menten; pH 6.5, 25 °C; Km(Phenylglyoxal) 0.004 M, concentration(NADPH) 8e-05 M
  Phenylglyoxal + H+ + NADPH => NADP+ + Unknown; tissue brain; rate law Michaelis-Menten; pH 6.5, 25 °C; concentration(NADPH) 8e-05 M, Km(Phenylglyoxal) 0.005 M
Homo sapiens: carbonyl reductase (NADPH) (EC 1.1.1.184), CBR1 (P16152). Source: Expression, crystallization and preliminary crystallographic analysis of human carbonyl reductase (PMID 7990149).
  NADPH + Phenylglyoxal + H+ => Unknown + NADP+; tissue placenta; rate law Michaelis-Menten; recombinant; pH 7; Km(Phenylglyoxal) 0.001 M, concentration(NADPH) 5e-05 M, kcat 2 s^-1
Rattus norvegicus: sepiapterin reductase (EC 1.1.1.153), Spr (P18297). Source: Carbonyl reductase activity of sepiapterin reductase from rat erythrocytes (PMID 3904835).
  Phenylglyoxal + NADPH + H+ => Unknown + NADP+; tissue erythrocyte; rate law Michaelis-Menten; pH 6.4, 25 °C; Vmax 0.0002283 ± 3.333e-06 mol s^-1 g^-1, Km(Phenylglyoxal) 0.00059 ± 3e-05 M, Vmax/Km(Phenylglyoxal) 0.3833 l g^-1 s^-1, concentration(NADPH) 0.0001 M
Tetrahymena pyriformis: 20alpha-hydroxysteroid dehydrogenase (EC 1.1.1.149), P35430. Source: Purification and characterization of a novel dimeric 20 alpha-hydroxysteroid dehydrogenase from Tetrahymena pyriformis (PMID 8280099).
  H+ + NADPH + Phenylglyoxal => NADP+ + Unknown; rate law Michaelis-Menten; recombinant; pH 6.5, 25 °C; Km(Phenylglyoxal) 0.00043 M, Vmax 0.0003767 mol s^-1 g^-1, Vmax/Km(Phenylglyoxal) 0.8333 l g^-1 s^-1, concentration(NADPH) 0.0001 M